Pathway figure: Wnt signaling pathways
Paper: Role of the Wnt Pathway in Thyroid Cancer. Ana Sastre-Perona, et al. Front Endocrinol (Lausanne). 2012;3:31. PMC3355838, F3
Candidate Homo sapiens genes, from OCR of the figure and alias matching: RHOA, CAT, UNK, NLK, CTNNB1, LRP6, LRP5, APC

Caption: Wnt signaling pathways. Left: Canonical or Wnt/β-catenin dependent pathway. In cells not exposed to Wnt factors, cytoplasmic β-catenin is degraded, and TLE/Groucho proteins repress its target genes. If Wnt signaling is activated by binding of Wnt factors such as Wnt1, Wnt3, Wnt3A, Wnt7A, or Wnt10B to the Fzd receptor and LRP5/6 coreceptors, β-catenin degradation is reduced and the protein accumulates in the cytoplasm. As a consequence, β-catenin enters the nucleus, binds to TCF/LEF transcription factors and activates transcription. In this way, different processes such as proliferation are modulated. Right: Non-canonical or β-catenin-independent pathways. Binding of the non-canonical Wnt factors Wnt4, Wnt11, or Wnt5A to different Fzd receptors and the Ror2 coreceptor transduce signaling by two different pathways. The Ca2+pathway promotes the activation of protein kinase C (PKC) via G-PLCγ and modulates cell adhesion and motility by activating calcium–calmodulin kinase (CamKII), and the phosphatase calcineurin (CaN). The planar cell polarity (PCP) pathway modulates cytoskeleton rearrangements through the activation of the small GTPases RhoA and Rac and their downstream effectors Rock and JNK.
